Platelet factor 4 (gene PF4, UniProt P02777, BMDBP01408)

Organism: Bos taurus
Type: enzyme
General function: Involved in chemokine activity
Specific function: Released during platelet aggregation. Neutralizes the anticoagulant effect of heparin because it binds more strongly to heparin than to the chondroitin-4-sulfate chains of the carrier molecule. Chemotactic for neutrophils and monocytes. Inhibits endothelial cell proliferation.

Associated metabolites:
Heparin